Automatic matches of the figure's words to Homo sapiens gene names (unchecked): TLR4, FLII, MYD88
Automatic matches of the figure's words to Mus musculus gene names (unchecked): Tlr4, Flii, Myd88

Caption: Schematic showing the effect of Flii on TLR4 signalling and wound macrophage phenotypes. As the levels of Flii increase, signalling through the TLR4-NF-κB pathway is dampened, and there is a delay in the shift to M2 reparative macrophage phenotypes in the wound, which delays wound healing. (Created with BioRender.com, accessed on 6 July 2022).
Paper: Flightless I Negatively Regulates Macrophage Surface TLR4, Delays Early Inflammation, and Impedes Wound Healing. Stuart J. Mills, et al. Cells. 2022 Jul;11(14):2192. PMC9318993, F7
Pathway figure: Flightless I Negatively Regulates Macrophage Surface TLR4, Delays Early Inflammation, and Impedes Wound Healing
